Caption: (A) Bonafide genome tree of Planococcus maritimus genomes available from NCBI database (access till April 2020). (B) KEGG database-based metabolic pathway of terpene biosynthesis derived from Planococcus maritimus strain SAMP. Note: Part of the gene cluster image adopted from .
Paper: Planococcus Species – An Imminent Resource to Explore Biosurfactant and Bioactive Metabolites for Industrial Applications. Samadhan Waghmode, et al. Front Bioeng Biotechnol. 2020;8:996. PMC7461981, F2
Pathway figure: Bonafide genome tree of Planococcus maritimus genomes available from NCBI database (access till April 2020)
